EC 2.3.1.205: fumigaclavine B O-acetyltransferase

Reaction catalysed:
- fumigaclavine B + acetyl-CoA = fumigaclavine A + CoA
Comments:
- The enzyme participates in the biosynthesis of fumigaclavine C, an ergot alkaloid produced by some fungi of the Trichocomaceae family.
Class: Transferases (EC 2.-.-.-) > Acyltransferases (EC 2.3.-.-) > Transferring groups other than amino-acyl groups (EC 2.3.1.-)
Rhea reactions: fumigaclavine B + acetyl-CoA = fumigaclavine A + CoA (RHEA:34267)
Pathways recorded on its proteins:
- Alkaloid biosynthesis; ergot alkaloid biosynthesis (2)

Swiss-Prot proteins (2 in 2 organisms):
- Aspergillus fumigatus (strain ATCC MYA-4609 / CBS 101355 / FGSC A1100 / Af293) (Neosartorya fumigata): easN (Q4WZ64)
- Penicillium roqueforti (strain FM164): ifgI (W6Q0S4)
